FabR regulon
Shewanella sp MR-7, RegPrecise 3

Biological process: Fatty acid biosynthesis
Effector: Unsaturated acyl-ACP; Unsaturated acyl-CoA
Regulator family: TetR
Regulator locus tag: Shewmr7_0172
Regulog: FabR - Shewanellaceae
Regulator type: Transcription factor
Regulation mode: repressor
Size: 8 genes in 7 operons
Method: comparative genomics reconstruction; positions are relative to the first gene's start codon

Regulated operons:
- hylII. Site: AGCTTACACGTGTAAGCT at -84 (score 6.4). Genes: hylII (Shewmr7_2099): COG1272: Predicted membrane protein hemolysin III homolog.
- OLE1. Site: AGCTTACAGTTGTACGCT at -21 (score 6.2). Genes: OLE1 (Shewmr7_0171): Fatty acid desaturase (EC 1.14.19.1).
- lcfE. Site: GCGGTACACTTGTAAGCT at -34 (score 4.8). Genes: lcfE (Shewmr7_0076): Long-chain-fatty-acid--CoA ligase (EC 6.2.1.3).
- fadL. Site: AGCGTACATGTGTACGCT at -311 (score 6.4). Genes: fadL (Shewmr7_1462): Long-chain fatty acid transport protein.
- plsC-rraB. Site: AGCTTACAGATGTAAACA at -41 (score 4.9). Genes: plsC (Shewmr7_3461): 1-acyl-sn-glycerol-3-phosphate acyltransferase (EC 2.3.1.51); rraB (Shewmr7_3460): Ribonuclease E inhibitor RraB.
- fabR. Site: AGCGTACAACTGTAAGCT at -119 (score 6.2). Genes: fabR (Shewmr7_0172): Unsaturated fatty acid biosythesis repressor FabR, TetR family.
- fabA. Site: AGCTTACACGTGTTCGCT at -54 (score 6.3). Genes: fabA (Shewmr7_1612): 3-hydroxydecanoyl-[acyl-carrier-protein] dehydratase (EC 4.2.1.60).
